MNXR201713: methoxylated aromatic compound--corrinoid protein Co-methyltransferase

Reaction: Co(I)-[methoxylated-aromatic-compound-specific corrinoid protein] (MNXM1563373) + 3-methoxyphenol (MNXM6823) = methyl-Co(III)-[methoxylated-aromatic-compound-specific corrinoid protein] (MNXM1563374) + resorcinol (MNXM4101)
Not balanced or not checked.
EC numbers: 2.1.1.382 (methoxylated aromatic compound--corrinoid protein Co-methyltransferase)

The same reaction in each source database:
- Rhea 72343: 3-methoxyphenol + Co(I)-[methoxylated-aromatic-compound-specific corrinoid protein] + H(+) = resorcinol + methyl-Co(III)-[methoxylated-aromatic-compound-specific corrinoid protein]
